MNXR135885: Lysophospholipase L2 (2-acylglycerophosphoglycerol, n-C12:0)

Reaction: sn-glycero-3-phospho-(1'-rac-glycerol) + dodecanoate = 2-Acyl-sn-glycero-3-phosphoglycerol dodecanoyl + H2O
Not balanced or not checked.
Compounds:
- sn-glycero-3-phospho-(1'-rac-glycerol) (MNXM1106891; chebi:84515), C6H14O8P, charge -1, SMILES O=P([O-])(OCC(O)CO)OC[C@H](O)CO
- dodecanoate (MNXM402; chebi:18262), C12H23O2, charge -1, SMILES CCCCCCCCCCCC(=O)[O-]
- 2-Acyl-sn-glycero-3-phosphoglycerol dodecanoyl (MNXM146498; seedM:cpd15343)
- H2O (WATER; mnx:WATER), H2O, charge 0, SMILES [H]O[H]
EC numbers: 3.1.1.5 (lysophospholipase)

The same reaction in each source database:
- ModelSEED rxn08845 (Lysophospholipase L2 (2-acylglycerophosphoglycerol, n-C12:0); LPLIPAL2G120): H2O + 2-Acyl-sn-glycero-3-phosphoglycerol dodecanoyl = H+ + ddca + Glycerophosphoglycerol
